RHEA:75495: pregnenolone sulfate(out) + n H(+)(out) = pregnenolone sulfate(in) + n H(+)(in)

Left side:
- pregnenolone sulfate [pregnenolone sulfate(1−)] (outside): CHEBI:133000; formula C21H31O5S, charge -1; SMILES CC(=O)[C@H]1CC[C@H]2[C@@H]3CC=C4C[C@@H](OS(=O)(=O)[O-])CC[C@]4(C)[C@H]3CC[C@]12C
- n x H(+) [hydron] (outside): CHEBI:15378; formula H, charge 1; SMILES [H+]
Right side:
- pregnenolone sulfate [pregnenolone sulfate(1−)] (inside): CHEBI:133000; formula C21H31O5S, charge -1; SMILES CC(=O)[C@H]1CC[C@H]2[C@@H]3CC=C4C[C@@H](OS(=O)(=O)[O-])CC[C@]4(C)[C@H]3CC[C@]12C
- n x H(+) [hydron] (inside): CHEBI:15378; formula H, charge 1; SMILES [H+]
Reaction SMILES (left to right): [H][C@@]12C/C=C3/C[C@@H](OS(=O)(=O)[O-])CC[C@]3(C)[C@@]1([H])CC[C@]1(C)[C@@H](C(C)=O)CC[C@@]21[H].[H+].[H+].[H+].[H+].[H+]>>[H][C@@]12C/C=C3/C[C@@H](OS(=O)(=O)[O-])CC[C@]3(C)[C@@]1([H])CC[C@]1(C)[C@@H](C(C)=O)CC[C@@]21[H].[H+].[H+].[H+].[H+].[H+]
Status: approved, transport across a membrane, chemically balanced.

Literature: PMID:36741448
